Pathway: glycine biosynthesis
Organism: Rhizorhabdus wittichii (strain DSM 6014 / CCUG 31198 / JCM 15750 / NBRC 105917 / EY 4224 / RW1) (Sphingomonas wittichii)

Class: Amino-acid biosynthesis

Sub-pathway: glycine from L-serine
Step 1 of 1: Serine hydroxymethyltransferase, gene glyA (Swit_1131), UniProt A5V5D1, EC 2.1.2.1
  (6R)-5,10-methylene-5,6,7,8-tetrahydrofolate + glycine + H2O = (6S)-5,6,7,8-tetrahydrofolate + L-serine [RHEA:15481]
  Cofactors: pyridoxal 5'-phosphate
  Location: Cytoplasm
  Function: Catalyzes the reversible interconversion of serine and glycine with tetrahydrofolate (THF) serving as the one-carbon carrier. This reaction serves as the major source of one-carbon groups required for the biosynthesis of purines, thymidylate, methionine, and other important biomolecules. Also exhibits THF-independent aldolase activity toward beta-hydroxyamino acids, producing glycine and aldehydes, via a retro-aldol mechanism.
  Evidence for the pathway: by sequence model
